Zfp322a: innate immunity interactions
Curated in InnateDB. Organism: Mus musculus.

- Pou5f1 interacts with Zfp322a (physical association). anti bait coimmunoprecipitation, embryonic stem cell line, PMID 24550733
- Zfp322a interacts with Abhd6 (physical association; Abhd6 dna). chromatin immunoprecipitation array, embryonic stem cell line, PMID 24550733
- Zfp322a interacts with Atxn7l3b (physical association; Atxn7l3b dna). chromatin immunoprecipitation array, embryonic stem cell line, PMID 24550733
- Zfp322a interacts with Bard1 (physical association; Bard1 dna). chromatin immunoprecipitation array, embryonic stem cell line, PMID 24550733
- Zfp322a interacts with Bbox1 (physical association; Bbox1 dna). chromatin immunoprecipitation array, embryonic stem cell line, PMID 24550733
- Zfp322a interacts with Cadps (physical association; Cadps dna). chromatin immunoprecipitation array, embryonic stem cell line, PMID 24550733
- Zfp322a interacts with Cdk5rap2 (physical association; Cdk5rap2 dna). chromatin immunoprecipitation array, embryonic stem cell line, PMID 24550733
- Zfp322a interacts with Cdk8 (physical association; Cdk8 dna). chromatin immunoprecipitation array, embryonic stem cell line, PMID 24550733
- Zfp322a interacts with Chl1 (physical association; Chl1 dna). chromatin immunoprecipitation array, embryonic stem cell line, PMID 24552459
- Zfp322a interacts with Clk3 (physical association; Clk3 dna). chromatin immunoprecipitation array, embryonic stem cell line, PMID 24550733
- Zfp322a interacts with Dis3l (physical association; Dis3l dna). chromatin immunoprecipitation array, embryonic stem cell line, PMID 24550733
- Zfp322a interacts with Dlgap2 (physical association; Dlgap2 dna). chromatin immunoprecipitation array, embryonic stem cell line, PMID 24550733
- Zfp322a interacts with Dopey2 (physical association; Dopey2 dna). chromatin immunoprecipitation array, embryonic stem cell line, PMID 24550733
- Zfp322a interacts with Eif4enif1 (physical association; Eif4enif1 dna). chromatin immunoprecipitation array, embryonic stem cell line, PMID 24552459
- Zfp322a interacts with Fam46c (physical association; Fam46c dna). chromatin immunoprecipitation array, embryonic stem cell line, PMID 24550733
- Zfp322a interacts with Filip1l (physical association; Filip1l dna). chromatin immunoprecipitation array, embryonic stem cell line, PMID 24550733
- Zfp322a interacts with Gm13152 (physical association; Gm13152 dna). chromatin immunoprecipitation array, embryonic stem cell line, PMID 24550733
- Zfp322a interacts with Gm525 (physical association; Gm525 dna). chromatin immunoprecipitation array, embryonic stem cell line, PMID 24550733
- Zfp322a interacts with Greb1 (physical association; Greb1 dna). chromatin immunoprecipitation array, embryonic stem cell line, PMID 24550733
- Zfp322a interacts with Gria1 (physical association; Gria1 dna). chromatin immunoprecipitation array, embryonic stem cell line, PMID 24550733
- Zfp322a interacts with H13 (physical association; H13 dna). chromatin immunoprecipitation array, embryonic stem cell line, PMID 24550733
- Zfp322a interacts with Hectd1 (physical association; Hectd1 dna). chromatin immunoprecipitation array, embryonic stem cell line, PMID 24550733
- Zfp322a interacts with Hs6st3 (physical association; Hs6st3 dna). chromatin immunoprecipitation array, embryonic stem cell line, PMID 24550733
- Zfp322a interacts with Hsd11b1 (physical association; Hsd11b1 dna). chromatin immunoprecipitation array, embryonic stem cell line, PMID 24550733
- Zfp322a interacts with Immp2l (physical association; Immp2l dna). chromatin immunoprecipitation array, embryonic stem cell line, PMID 24550733
- Zfp322a interacts with Ino80d (physical association; Ino80d dna). chromatin immunoprecipitation array, embryonic stem cell line, PMID 24552459
- Zfp322a interacts with Ispd (physical association; Ispd dna). chromatin immunoprecipitation array, embryonic stem cell line, PMID 24550733
- Zfp322a interacts with Kcnh1 (physical association; Kcnh1 dna). chromatin immunoprecipitation array, embryonic stem cell line, PMID 24550733
- Zfp322a interacts with Kctd16 (physical association; Kctd16 dna). chromatin immunoprecipitation array, embryonic stem cell line, PMID 24550733
- Zfp322a interacts with Kdelr1 (physical association; Kdelr1 dna). chromatin immunoprecipitation array, embryonic stem cell line, PMID 24550733
- Zfp322a interacts with Kif26b (physical association; Kif26b dna). chromatin immunoprecipitation array, embryonic stem cell line, PMID 24550733
- Zfp322a interacts with Lama1 (physical association; Lama1 dna). chromatin immunoprecipitation array, embryonic stem cell line, PMID 24550733
- Zfp322a interacts with Lars2 (physical association; Lars2 dna). chromatin immunoprecipitation array, embryonic stem cell line, PMID 24550733
- Zfp322a interacts with Litaf (physical association; Litaf dna). chromatin immunoprecipitation array, embryonic stem cell line, PMID 24550733
- Zfp322a interacts with Lrp1b (physical association; Lrp1b dna). chromatin immunoprecipitation array, embryonic stem cell line, PMID 24550733
- Zfp322a interacts with Map2k6 (physical association; Map2k6 dna). chromatin immunoprecipitation array, embryonic stem cell line, PMID 24550733
- Zfp322a interacts with Mcm10 (physical association; Mcm10 dna). chromatin immunoprecipitation array, embryonic stem cell line, PMID 24550733
- Zfp322a interacts with Mdga2 (physical association; Mdga2 dna). chromatin immunoprecipitation array, embryonic stem cell line, PMID 24550733
- Zfp322a interacts with Mid1 (physical association; Mid1 dna). chromatin immunoprecipitation array, embryonic stem cell line, PMID 24550733
- Zfp322a interacts with Myo3a (physical association; Myo3a dna). chromatin immunoprecipitation array, embryonic stem cell line, PMID 24550733
- Zfp322a interacts with Nalcn (physical association; Nalcn dna). chromatin immunoprecipitation array, embryonic stem cell line, PMID 24550733
- Zfp322a interacts with Nanog (physical association; Nanog dna). chromatin immunoprecipitation assay, embryonic stem cell line, PMID 24552459
- Zfp322a interacts with Nedd4l (physical association; Nedd4l dna). chromatin immunoprecipitation array, embryonic stem cell line, PMID 24550733
- Zfp322a interacts with Pafah1b1 (physical association; Pafah1b1 dna). chromatin immunoprecipitation array, embryonic stem cell line, PMID 24550733
- Zfp322a interacts with Patz1 (physical association; Patz1 dna). chromatin immunoprecipitation array, embryonic stem cell line, PMID 24550733
- Zfp322a interacts with Pcbp2 (physical association; Pcbp2 dna). chromatin immunoprecipitation array, embryonic stem cell line, PMID 24550733
- Zfp322a interacts with Pde1c (physical association; Pde1c dna). chromatin immunoprecipitation array, embryonic stem cell line, PMID 24550733
- Zfp322a interacts with Pgk1 (physical association; Pgk1 dna). chromatin immunoprecipitation array, embryonic stem cell line, PMID 24552459
- Zfp322a interacts with Pisd-ps1 (physical association; Pisd-ps1 dna). chromatin immunoprecipitation array, embryonic stem cell line, PMID 24550733
- Zfp322a interacts with Pisd-ps2 (physical association; Pisd-ps2 dna). chromatin immunoprecipitation array, embryonic stem cell line, PMID 24550733
- Zfp322a interacts with Pkd1 (physical association; Pkd1 dna). chromatin immunoprecipitation array, embryonic stem cell line, PMID 24550733
- Zfp322a interacts with Plxnc1 (physical association; Plxnc1 dna). chromatin immunoprecipitation array, embryonic stem cell line, PMID 24550733
- Zfp322a interacts with Pou5f1 (physical association). chromatin immunoprecipitation assay, embryonic stem cell line, PMID 24552459
- Zfp322a interacts with Ppp1r9a (physical association; Ppp1r9a dna). chromatin immunoprecipitation array, embryonic stem cell line, PMID 24550733
- Zfp322a interacts with Ppp2r2b (physical association; Ppp2r2b dna). chromatin immunoprecipitation array, embryonic stem cell line, PMID 24550733
- Zfp322a interacts with Prcc (physical association; Prcc dna). chromatin immunoprecipitation array, embryonic stem cell line, PMID 24550733
- Zfp322a interacts with Psmd3 (physical association; Psmd3 dna). chromatin immunoprecipitation array, embryonic stem cell line, PMID 24550733
- Zfp322a interacts with Ptprm (physical association; Ptprm dna). chromatin immunoprecipitation array, embryonic stem cell line, PMID 24550733
- Zfp322a interacts with Rims1 (physical association; Rims1 dna). chromatin immunoprecipitation array, embryonic stem cell line, PMID 24550733
- Zfp322a interacts with Rnf7 (physical association; Rnf7 dna). chromatin immunoprecipitation array, embryonic stem cell line, PMID 24550733
- Zfp322a interacts with Ror2 (physical association; Ror2 dna). chromatin immunoprecipitation array, embryonic stem cell line, PMID 24550733
- Zfp322a interacts with Ros1 (physical association; Ros1 dna). chromatin immunoprecipitation array, embryonic stem cell line, PMID 24550733
- Zfp322a interacts with Sall4 (physical association; Sall4 dna). chromatin immunoprecipitation array, embryonic stem cell line, PMID 24550733
- Zfp322a interacts with Sfi1 (physical association; Sfi1 dna). chromatin immunoprecipitation array, embryonic stem cell line, PMID 24550733
- Zfp322a interacts with Smo (physical association; Smo dna). chromatin immunoprecipitation array, embryonic stem cell line, PMID 24550733
- Zfp322a interacts with Socs6 (physical association; Socs6 dna). chromatin immunoprecipitation array, embryonic stem cell line, PMID 24550733
- Zfp322a interacts with Sorcs1 (physical association; Sorcs1 dna). chromatin immunoprecipitation array, embryonic stem cell line, PMID 24550733
- Zfp322a interacts with Sulf2 (physical association; Sulf2 dna). chromatin immunoprecipitation array, embryonic stem cell line, PMID 24550733
- Zfp322a interacts with Tcp10a (physical association; Tcp10a dna). chromatin immunoprecipitation array, embryonic stem cell line, PMID 24552459
- Zfp322a interacts with Tex21 (physical association; Tex21 dna). chromatin immunoprecipitation array, embryonic stem cell line, PMID 24550733
- Zfp322a interacts with Tfap4 (physical association; Tfap4 dna). chromatin immunoprecipitation array, embryonic stem cell line, PMID 24550733
- Zfp322a interacts with Tmem125 (physical association; Tmem125 dna). chromatin immunoprecipitation array, embryonic stem cell line, PMID 24550733
- Zfp322a interacts with Tmprss9 (physical association; Tmprss9 dna). chromatin immunoprecipitation array, embryonic stem cell line, PMID 24550733
- Zfp322a interacts with Trhde (physical association; Trhde dna). chromatin immunoprecipitation array, embryonic stem cell line, PMID 24550733
- Zfp322a interacts with Usp6nl (physical association; Usp6nl dna). chromatin immunoprecipitation array, embryonic stem cell line, PMID 24550733
- Zfp322a interacts with Vcp (physical association; Vcp dna). chromatin immunoprecipitation array, embryonic stem cell line, PMID 24550733
- Zfp322a interacts with Wnt7b (physical association; Wnt7b dna). chromatin immunoprecipitation array, embryonic stem cell line, PMID 24550733
- Zfp322a interacts with Wwox (physical association; Wwox dna). chromatin immunoprecipitation array, embryonic stem cell line, PMID 24550733
- Zfp322a interacts with Zc3h7a (physical association; Zc3h7a dna). chromatin immunoprecipitation array, embryonic stem cell line, PMID 24550733
- Zfp322a interacts with Zfx (physical association; Zfx dna). chromatin immunoprecipitation array, embryonic stem cell line, PMID 24550733
- Zfp322a interacts with Zscan10 (physical association; Zscan10 dna). chromatin immunoprecipitation array, embryonic stem cell line, PMID 24550733
- Zfp322a physically associates with Zfp322a (physical association). chromatin immunoprecipitation array, embryonic stem cell line, PMID 24550733